lrp1aa (ZFIN:ZDB-GENE-030131-7889)
Organism: Danio rerio
Type: Gene Ontology causal activity model

Annotated activities:
- lrp1aa acts causally upstream of or within regulation of vasculature development [mutant phenotype: PMID 22777006]